N-(cyanomethyl)-4-(2-((4-(4-morpholinyl)phenyl)amino)-4-pyrimidinyl)benzamide
Homo sapiens, Comparative Toxicogenomics Database, MeSH C546012

N-(cyanomethyl)-4-(2-((4-(4-morpholinyl)phenyl)amino)-4-pyrimidinyl)benzamide results in decreased phosphorylation of protein:
- AKT1, JAK2, MTOR, STAT5A (PMID 27470402)

N-(cyanomethyl)-4-(2-((4-(4-morpholinyl)phenyl)amino)-4-pyrimidinyl)benzamide results in increased expression of protein:
- APAF1, BAD, BAX, EIF4EBP3 (PMID 27470402)

N-(cyanomethyl)-4-(2-((4-(4-morpholinyl)phenyl)amino)-4-pyrimidinyl)benzamide results in decreased expression of protein:
- BCL2, CCND1, EIF4E, RPS6KB1 (PMID 27470402)

N-(cyanomethyl)-4-(2-((4-(4-morpholinyl)phenyl)amino)-4-pyrimidinyl)benzamide results in increased cleavage of protein:
- CASP3 (PMID 27470402)

Interactions in context:
- N-(cyanomethyl)-4-(2-((4-(4-morpholinyl)phenyl)amino)-4-pyrimidinyl)benzamide results in increased expression of and results in increased activity of CASP3 protein (PMID 27470402)

Effects on cell and tissue processes:
- N-(cyanomethyl)-4-(2-((4-(4-morpholinyl)phenyl)amino)-4-pyrimidinyl)benzamide results in increased apoptotic process, in Cervix Uteri, Cell Line, Tumor (PMID 27470402)
- N-(cyanomethyl)-4-(2-((4-(4-morpholinyl)phenyl)amino)-4-pyrimidinyl)benzamide results in increased autophagosome assembly, in Cervix Uteri, Cell Line, Tumor (PMID 27470402)
- N-(cyanomethyl)-4-(2-((4-(4-morpholinyl)phenyl)amino)-4-pyrimidinyl)benzamide results in decreased cell migration, in Cervix Uteri, Cell Line, Tumor (PMID 27470402)
- N-(cyanomethyl)-4-(2-((4-(4-morpholinyl)phenyl)amino)-4-pyrimidinyl)benzamide results in decreased cell migration, in HeLa Cells (PMID 27470402)
- N-(cyanomethyl)-4-(2-((4-(4-morpholinyl)phenyl)amino)-4-pyrimidinyl)benzamide results in decreased cell population proliferation, in Cervix Uteri, Cell Line, Tumor (PMID 27470402)
- N-(cyanomethyl)-4-(2-((4-(4-morpholinyl)phenyl)amino)-4-pyrimidinyl)benzamide results in decreased cell population proliferation, in HeLa Cells (PMID 27470402)
- N-(cyanomethyl)-4-(2-((4-(4-morpholinyl)phenyl)amino)-4-pyrimidinyl)benzamide results in increased negative regulation of mitotic cell cycle, in Cervix Uteri, Cell Line, Tumor (PMID 27470402)
- N-(cyanomethyl)-4-(2-((4-(4-morpholinyl)phenyl)amino)-4-pyrimidinyl)benzamide results in increased negative regulation of mitotic cell cycle, in HeLa Cells (PMID 27470402)
